Organism: Arabidopsis thaliana
Category: Metabolite Pathway / Metabolic

Description:
Cytokinins (CK) are a class of plant growth substances (phytohormones) that promote cell division, or cytokinesis, in plant roots and shoots. They are involved primarily in cell growth and differentiation, but also affect apical dominance, axillary bud growth, and leaf senescence. Zeatin is an adenine-type cytokinin . The synthesis of cis-type cytokinins is carried out in the cytosol through prenylation of tRNA molecules and dimethylallyl diphosphate precursors provided through the mevalonate pathway. Hormonal homeostasis is thought to be maintained by glucosylation that inactivates cytokinins. O-glucosylation is reversible and is hypothesized to be involved with transport, storage, and protection against zeatin oxidases. Only the enzymes that catalyze the first and last steps of this pathway have been elucidated (all predicted enzymes are coloured orange in the image). First, tRNA dimethylallyltransferase transfers a dimethylallyl group onto the adenine at position 37 in tRNAs that have uridine-starting codons. It requires a magnesium ion as a cofactor. Second, the predicted enzyme cis-Hydroxy-prenyl-tRNA catalyzes a reaction whereby N6-dimethylallyladenosine37 in tRNA is converted into cis-hydroxy-prenyl-tRNA. Third, the predicted enzyme cZRMP synthase catalyzes a reaction whereby cis-hydroxy-prenyl-tRNA is converted into cis-zeatin riboside monophosphate (cZRMP). Fourth, the predicted enzyme cis-Zeatin riboside synthase catalyzes a reaction whereby cis-zeatin riboside monophosphate (cZRMP) is converted into cis-zeatin riboside. Fifth, the predicted enzyme cis-Zeatin synthase catalyzes whereby cis-zeatin riboside is converted into cis-zeatin. Sixth, UDP glucose:cytokinin glycosyltransferase catalyzes a reaction whereby cis-zeatin is converted into cis-zeatin-O-glucoside.

Reactions and transport:
1. Dimethylallylpyrophosphate + an adenosine37 in tRNA => Pyrophosphate + N6-dimethylallyladenosine37 in tRNA; enzyme: tRNA dimethylallyltransferase (IPT2); EC 2.5.1.75; in Cytosol
2. Oxygen + reduced electron acceptor + N6-dimethylallyladenosine37 in tRNA => cis-hydroxy-prenyl-tRNA + oxidized electron acceptor + Water; enzyme: cis-hydroxy-prenyl-tRNA (?); in Cytosol
3. cis-hydroxy-prenyl-tRNA => cis-zeatin riboside monophosphate; enzyme: cZRMP synthase (?); in Cytosol
4. cis-zeatin riboside monophosphate + Water => Phosphate + cis-zeatin riboside; enzyme: cis-zeatin riboside synthase (?); in Cytosol
5. cis-zeatin riboside + Water => Cis-zeatin + D-ribofuranose; enzyme: cis-zeatin synthase (?); in Cytosol
6. Cis-zeatin + Uridine diphosphate glucose => Cis-zeatin-O-glucoside + Hydrogen Ion + Uridine 5'-diphosphate; enzyme: UDP glucose:cytokinin glycosyltransferase (UGT73C1); EC 2.4.1.215; in Cytosol

Linked pathways:
mevalonate pathway via Dimethylallylpyrophosphate

Proteins:
tRNA dimethylallyltransferase (IPT2, Q9ZUX7); cis-zeatin riboside synthase (?, Z0Z000); cZRMP synthase (?, Z0Z000); UDP glucose:cytokinin glycosyltransferase (UGT73C1, Q9ZQ99); cis-zeatin synthase (?, Z0Z000); cis-hydroxy-prenyl-tRNA (?, Z0Z000)

Metabolites:
Cis-zeatin; Cis-zeatin-O-glucoside; D-ribofuranose; Dimethylallylpyrophosphate; Hydrogen Ion; N6-dimethylallyladenosine37 in tRNA; Oxygen; Phosphate; Pyrophosphate; Uridine 5'-diphosphate; Uridine diphosphate glucose; Water; an adenosine37 in tRNA; cis-hydroxy-prenyl-tRNA; cis-zeatin riboside; cis-zeatin riboside monophosphate; oxidized electron acceptor; reduced electron acceptor

References:
PMID 11999372, PMID 14726522, PMID 18702669, PMID 11313355, PMID 10617197, PMID 27862469, PMID 11042215

Pathway: cis-Zeatin-O-Glucoside Biosynthesis (SMP0012055, PW012917)